Pathway figure: Genetic Polymorphisms in High-Dose Methotrexate Toxicity and Response in Hematological Malignancies: A Systematic Review and Meta-Analysis
Paper: The Role of Genetic Polymorphisms in High-Dose Methotrexate Toxicity and Response in Hematological Malignancies: A Systematic Review and Meta-Analysis. Zaiwei Song, et al. Front Pharmacol. 2021;12:757464. PMC8570281, F1
Text mining of the figure suggests these Homo sapiens genes: SLC19A1, DHFR, FPGS, GGH, ATIC, MTHFR, TYMS

Caption: Cellular metabolic pathway and targets of HDMTX.
